RLN2: pathway-derived functional interactions
Reactome functional interaction network. Organism: Homo sapiens.

RLN2 is acted on by [catalysis, same complex, shared input] GNAS, GNB1, GNG2.
RLN2 is acted on by [catalysis, shared input] ADORA2B.
RLN2 is functionally linked, without direction, to [same complex, shared input] RXFP1, RXFP2.